Caption: N-Glycosylation as a target for cancer immunotherapy. Remodeling of the immune-suppressive microenvironment can be achieved by targeting receptor N-glycosylation by blocking the catalytic pathway with enzyme inhibitors or developing glycan-specific antibodies.
Paper: Glycosylation of Immune Receptors in Cancer. Ruoxuan Sun, et al. Cells. 2021 May;10(5):1100. PMC8147841, F2
Pathway figure: Glycosylation of Immune Receptors in Cancer
